marbostat-100
Homo sapiens, Comparative Toxicogenomics Database, MeSH C000630886

Marbostat-100 results in increased acetylation of protein:
- TUBA4A (PMID 34665271)
